Automatic matches of the figure's words to Homo sapiens gene names (unchecked): CD36, CES1, LOX, ABCA1, FAS, ABCG1, CYP27A1

Caption: CES1 deficiency leads to reduced cholesterol influx, because of reduced CD36 and SR-A expression, and attenuates the PPARγ/RXR- and RAR/RXR-regulated CYP27A1/27-OHC axis. Black arrows indicate either lipid-protein or lipid-enzyme interactions, whereas purple arrows indicate ligand-dependent nuclear receptor-mediated expression of its target genes. Abbreviations: ABCA1, ATP-binding cassette A1; ABCG1, ATP-binding cassette G1; ATRA, all-trans retinoic acid; CD36, cluster of differentiation 36; CES1, carboxylesterase 1; COX, cyclooxygenase; FAs, fatty acids; HETE, hydroxyeicosatrienoic acid; HODE, hydroxyoctadecadienoic acid; 27-OHC, 27-hydroxycholesterol; 27-COOH-C, 3-hydroxycholest-5-en-26-oic acid; oxLDL, oxidized LDL; LOX, lipoxygenase; 9-c-RA, 9-cis-retinoic acid; PG, prostaglandin.
Paper: Silencing Carboxylesterase 1 in Human THP-1 Macrophages Perturbs Genes Regulated by PPARγ/RXR and RAR/RXR: Downregulation of CYP27A1-LXRα Signaling. Lee C. Mangum, et al. Biochem J. 2018 Feb 9;475(3):621-642. PMC6159944, F9
Pathway figure: Schematic pathway representing findings of this study
